MNXR101881: Exchange of Nicotinamide Adenine Dinucleotide - Reduced

Reaction: NADH (MNXM10) [side 1] = NADH (MNXM10) [side 2]
Mass and charge balanced. Transport between compartments.
Compounds:
- NADH (MNXM10; chebi:57945), C21H27N7O14P2, charge -2, SMILES NC(=O)C1=CN([C@@H]2O[C@H](COP(=O)([O-])OP(=O)([O-])OC[C@H]3O[C@@H](N4C=NC5=C4N=CN=C5N)[C@H](O)[C@@H]3O)[C@@H](O)[C@H]2O)C=CC1

The same reaction in each source database:
- BiGG EX_nadh_e (Exchange of Nicotinamide Adenine Dinucleotide - Reduced): Nicotinamide adenine dinucleotide - reduced [model boundary] = Nicotinamide adenine dinucleotide - reduced [extracellular]
- BiGG NADHth (Nadh transport, chloroplast): Nicotinamide adenine dinucleotide - reduced [chloroplast] = Nicotinamide adenine dinucleotide - reduced [cytosol]
- BiGG NADHtm (Nadh transport, mitochondrial): Nicotinamide adenine dinucleotide - reduced [mitochondrion] = Nicotinamide adenine dinucleotide - reduced [cytosol]
- BiGG NADHtpu (NADH transporter, peroxisome): Nicotinamide adenine dinucleotide - reduced [peroxisome] = Nicotinamide adenine dinucleotide - reduced [cytosol]
- BiGG NADHtru (NADH transporter, endoplasmic reticulum): Nicotinamide adenine dinucleotide - reduced [endoplasmic reticulum] = Nicotinamide adenine dinucleotide - reduced [cytosol]
- BiGG NADHts (Nadh transport, eyespot): Nicotinamide adenine dinucleotide - reduced [s] = Nicotinamide adenine dinucleotide - reduced [chloroplast]
- BiGG NADtpu (NAD transporter, peroxisome): Nicotinamide adenine dinucleotide - reduced [cytosol] = Nicotinamide adenine dinucleotide - reduced [peroxisome]
- ModelSEED rxn29785 (TRANS-RXNAVI-26920.ce): NADH [outside] = NADH [inside]
- ModelSEED rxn32574 (TRANS-RXNAVI-26920.ce; TR_met991_c_r): NADH [inside] = NADH [outside]
- ModelSEED rxn32575 (TRANS-RXNAVI-26920.ce; TR_met991_c_m): NADH [inside] = NADH [outside]
- ModelSEED rxn32576 (TRANS-RXNAVI-26920.ce; TR_met991_c_p): NADH [inside] = NADH [outside]
- ModelSEED rxn32577 (TRANS-RXNAVI-26920.ce; TR_met991_c_g): NADH [inside] = NADH [outside]
- ModelSEED rxn32582 (TRANS-RXNAVI-26920.ce; TR_met991_c_v): NADH [inside] = NADH [outside]
- ModelSEED rxn32584 (TRANS-RXNAVI-26920.ce; TR_met991_c_x): NADH [inside] = NADH [outside]
- VMH NADHtpu: Nicotinamide adenine dinucleotide - reduced [cytosol] => Nicotinamide adenine dinucleotide - reduced [peroxisome]
- VMH NADHtru: Nicotinamide adenine dinucleotide - reduced [cytosol] => Nicotinamide adenine dinucleotide - reduced [endoplasmic reticulum]
- VMH NADtpu: Nicotinamide adenine dinucleotide - reduced [peroxisome] => Nicotinamide adenine dinucleotide - reduced [cytosol]
